Alkane/alkene biosynthetic pathways and enzymes, which were utilized in previous reports
Biobased production of alkanes and alkenes through metabolic engineering of microorganisms. Min-Kyoung Kang, et al. J Ind Microbiol Biotechnol. 2017;44(4):613-622. PMC5408033, F1

Alkane/alkene biosynthetic pathways and enzymes, which were utilized in previous reports. a Conversion of fatty aldehydes to alkanes/alkenes by AD enzymes, CER (plant), CYP4G (insects), and ADO (cyanobacteria), b terminal alkene production by decarboxylation enzymes, OleT, UndA, and UndB, c internal alkene biosynthesis by head-to-head hydrocarbon biosynthetic enzyme, OleABCD, d alkene production by PKS pathway enzymes, Ols and SgcE-SgcE10
